Relations of Homo sapiens RPUSD3 in Comparative Toxicogenomics Database, through Pathway Commons
Pathway Commons computed the links between genes from records about chemicals. Many just mean that two genes share a chemical or a treatment in the cited papers.

RPUSD3 has its expression controlled by NOG [PMID 27188386].
RPUSD3 is affected by (-)-epigallocatechin 3-gallate [PMID 22079256]; 2-methylcholine [PMID 21179406]; 5-aza-2'-deoxycytidine [PMID 23300844]; Arsenic [PMID 25304211]; Copper [PMID 20971185]; acrylamide [PMID 32763439]; all-trans-retinoic acid [PMID 33167477]; biochanin A [PMID 12111696]; bisphenol A [PMID 32981897]; cisplatin [PMID 23300844, 27392435]; copper(II) sulfate [PMID 19549813]; dorsomorphin [PMID 27188386]; doxorubicin [PMID 29803840]; hydrogen peroxide [PMID 20044591]; ozone [PMID 35430440]; potassium chromate [PMID 22079256]; ribonucleotide; tris(2-butoxyethyl) phosphate [PMID 29024780]; urethane [PMID 28818685]; valproic acid [PMID 23179753, 24383497, 26272509, 27188386, 29154799].